Fcgamma receptor (FCGR) dependent phagocytosis

Organism: Homo sapiens
Source: Reactome R-HSA-2029480; GO: Fc-gamma receptor signaling pathway involved in phagocytosis (GO:0038096)

Phagocytosis is one of the important innate immune responses that function to eliminate invading infectious agents. Monocytes, macrophages, and neutrophils are the professional phagocytic cells. Phagocytosis is a complex process involving the recognition of invading foreign particles by specific types of phagocytic receptors and the subsequent internalization of the particles. Fc gamma receptors (FCGRs) are among the best studied phagocytic receptors that bind to Fc portion of immunoglobulin G (IgG). Through their antigen binding F(ab) end, antibodies bind to specific antigen while their constant (Fc) region binds to FCGRs on phagocytes. The clustering of FCGRs by IgG antibodies on the phagocyte initiates a variety of signals, which lead, through the reorganisation of actin cytoskeleton and membrane remodelling, to the formation of pseudopod and phagosome. Fc gamma receptors are classified into three classes: FCGRI, FCGRII and FCGRIII. Each class of these FCGRs consists of several individual isoforms. Among all these isoforms FCGRI, FCGRIIA and FCGRIIIA, are able to mediate phagocytosis (Joshi et al. 2006, Garcia Garcia & Rosales 2002, Nimmerjahn & Ravetch 2006).
Evidence (PubMed): 8541526, 12488490, 16413920, 17050193

Parent pathway: Innate Immune System
Child pathways:
- Role of phospholipids in phagocytosis
- Regulation of actin dynamics for phagocytic cup formation
- FCGR activation

Participating genes (sub-pathways included) (165): ABI1, ABI2, ABL1, ACTB, ACTG1, ACTR2, ACTR3, AHCYL1, ARPC1A, ARPC1B, ARPC2, ARPC3, ARPC4, ARPC5, BAIAP2, BRK1, BTK, CD247, CD3G, CDC42, CFL1, CRK, CYFIP1, CYFIP2, DOCK1, ELMO1, ELMO2, FCGR1A, FCGR2A, FCGR3A, FGR, FYN, GRB2, HCK, HSP90AA1, HSP90AB1, IGHG1, IGHG2, IGHG3, IGHG4, IGHV, IGHV1-2, IGHV1-46, IGHV1-69, IGHV2-5, IGHV2-70, IGHV3-11, IGHV3-13, IGHV3-23, IGHV3-30, IGHV3-33, IGHV3-48, IGHV3-53, IGHV3-7, IGHV3-9, IGHV4-34, IGHV4-39, IGHV4-59, IGHV7-81, IGKC, IGKV1-12, IGKV1-16, IGKV1-17, IGKV1-5, IGKV1D-12, IGKV1D-16, IGKV1D-33, IGKV1D-39, IGKV2-29, IGKV2-30, IGKV2D-28, IGKV2D-30, IGKV2D-40, IGKV3-11, IGKV3-15, IGKV3-20, IGKV3D-20, IGKV4-1, IGKV5-2, IGLC1, IGLC2, IGLC3, IGLC6, IGLC7, IGLV, IGLV1-36, IGLV1-40, IGLV1-44, IGLV1-47, IGLV1-51, IGLV10-54, IGLV11-55, IGLV2-11, IGLV2-14, IGLV2-18, IGLV2-23, IGLV2-33, IGLV2-8, IGLV3-1, IGLV3-12, IGLV3-16, IGLV3-19, IGLV3-21, IGLV3-22, IGLV3-25, IGLV3-27, IGLV4-3, IGLV4-60, IGLV4-69, IGLV5-37, IGLV5-45, IGLV6-57, IGLV7-43, IGLV7-46, IGLV8-61, ITPR1, ITPR2, ITPR3, LIMK1, LYN, MAPK1, MAPK3, MYH2, MYH9, MYO10, MYO1C, MYO5A, MYO9B, NCK1, NCKAP1, NCKAP1L, NCKIPSD, NF2, PAK1, PIK3CA, PIK3CB, PIK3R1, PIK3R2, PLA2G6, PLCG1, PLCG2, PLD1, PLD2, PLD3, PLD4, PLPP4, PLPP5, PRKCD, PRKCE, PTK2, RAC1, SRC, SYK, VAV1, VAV2, VAV3, WAS, WASF1, WASF2, WASF3, WASL, WIPF1, WIPF2, WIPF3, YES1